Progressive Proximal Myelopathic Muscular Atrophy
Organism: Homo sapiens
Source: DisGeNet, disease

Members (2):
1. SMN1, TRPV4